GRIP1 (glutamate receptor interacting protein 1)
Signalling relations curated in SPIKE. Organism: Homo sapiens.

- Interacts with: PRLHR (IP) [PMID 11641419]; NR3C1 [PMID 16362036]; PRKD2 (Y2H) [PMID 15231748]; PSMB9 (IP) [PMID 16957778]; ESR1 [PMID 17545996]; IRF3 (Y2H) [PMID 16362036]; NCOA1 (Y2H) [PMID 17476305]